SynGO synapse annotation of Septin6
Organism: Mus musculus
Type: Gene Ontology causal activity model
Rationale: Fig 10 A and B show typical examples of immuno-EM against Septin 6 in mouse cerebellum (10A) and olfactory bulb (10B). DAB precipitate is only detected in presynaptic terminals. No quantification is offered.. Experimental description: M&M: "We used preembedding immunoperoxidase and immunogold labeling methods. Mouse brains were fixed with PB"

Annotated activities:
1. activity of Septin6 [PMID 11064363]
   occurs in: presynapse (part of olfactory bulb) [PMID 11064363]

2. activity of Septin6 [PMID 11064363]
   occurs in: presynapse (part of cerebellum) [PMID 11064363]

Gene products: Septin6